Relations of Homo sapiens SMIM13 in Comparative Toxicogenomics Database, through Pathway Commons

SMIM13 is affected by 17beta-hydroxy-5alpha-androstan-3-one [PMID 29581250]; FR900359 [PMID 37730182]; Silver [PMID 26014281]; all-trans-retinoic acid [PMID 33167477]; bisphenol A [PMID 31601247]; cisplatin [PMID 27594783]; copper(II) sulfate [PMID 19549813]; coumarin [PMID 35688186]; cyclosporin A [PMID 25562108, 27989131]; fulvestrant [PMID 31601247]; lead(0) [PMID 28903495]; quinolin-8-ol [PMID 21632981]; temozolomide [PMID 31758290]; valproic acid [PMID 23179753, 28001369, 29154799].